Phosphates
Sus scrofa, Comparative Toxicogenomics Database, MeSH D010710

Interactions in context:
- [Calcium co-treated with Phosphates co-treated with Adenosine Triphosphate] affects the localization of CYCS protein (PMID 16489745)
